Proposed biosynthetic Pathway for nocardichelin
Identification and characterization of the biosynthesis of the hybrid NRPS-NIS siderophore nocardichelin. Mercedes B. Fisk, et al. ACS Chem Biol. 2025 Jun 20;20(6). PMC12184538, F10

The biosynthetic gene cluster from N. carnea contains enzymes capable of catalyzing the production of nocardichelin. A. The production of HSC by NcdI, NcdJ, and NcdE-ATx has been demonstrated here. B. A possible route to HTC has not yet been defined, although the involvement of the fatty acyl ligase NcdN, carrier protein NcdK, dehydrogenase NcdL, and acyltransferase NcdM are candidate proteins. C. The salicylate synthase NcdB, adenylating enzyme NcdA, and NRPS NcdE are proposed to produce the PCP-bound salicyl-oxazoline intermediate. D. Final conversion of the intermediates to nocardichelin is proposed to use the NIS synthetase NcdF and the aminolysis reaction catalyzed by the free-standing condensation domain NcdH, which can occur through alternate pathways that differ in the order of the two reactions
